Ribosomal protein S6 modification-like protein B (gene RIMKLB, UniProt Q0VCE9, BMDBP01917)

Organism: Bos taurus
Type: enzyme
EC: 6.3.1.17, 6.3.2.41
General function: Coenzyme transport and metabolism
Specific function: Catalyzes the synthesis of beta-citryl-L-glutamate and N-acetyl-L-aspartyl-L-glutamate. Beta-citryl-L-glutamate is synthesized more efficiently than N-acetyl-L-aspartyl-L-glutamate.

Associated metabolites
Manganese